SBML model, repository sybila/biodivine-boolean-models: Influenza A Virus Replication Cycle (part 3 of 4)

Publication: PMID 23081726

The replication and life cycle of the influenza virus is governed by an intricate network of intracellular regulatory events during infection, including interactions with an even more complex system of biochemical interactions of the host cell. Computational modeling and systems biology have been successfully employed to further the understanding of various biological systems, however, computational studies of the complexity of intracellular interactions during influenza infection is lacking. In this work, we present the first large-scale dynamical model of the infection and replication cycle of influenza, as well as some of its interactions with the host's signaling machinery. Specifically, we focus on and visualize the dynamics of the internalization and endocytosis of the virus, replication and translation of its genomic components, as well as the assembly of progeny virions. Simulations and analyses of the models dynamics qualitatively reproduced numerous biological phenomena discovered in the laboratory. Finally, comparisons of the dynamics of existing and proposed drugs, our results suggest that a drug targeting PB1:PA would be more efficient than existing Amantadin/Rimantaine or Zanamivir/Oseltamivir.

- pro_vRNP_HA_M1_nuc: symbol S_111; in cytosol; initial 0; levels 0-1. Progeny vRNP is formed in the nucleus. The progeny vRNP consists of NP, PB1, PB2, PA, and vRNA. The vRNP then leaves the nucleus [1].
- PB2_nuc: symbol S_112; in cytosol; initial 0; levels 0-1. PB2 forms one of the subunits of the heterotrimeric polymerase. PB2 is responsible for RNA transcription and posses cap binding [1]. N-terminal of PB2 plays a role in viral RNA replication as well [2],
- vRNA_PB2_M1: symbol S_113; in cytosol; initial 0; levels 0-1. M1 appears to play a role in the binding of progeny vRNA with NP in the nucleus to form nucleocapsids. Both M1
- M2_cyto: symbol S_114; in cytosol; initial 0; levels 0-1. M2 mRNA is translated into M2 protein in the cytoplasm by host ribosomes.
- PKC: symbol S_115; in cytosol; initial 0; levels 0-1. The protein kinase c family consists of 15 isozymes in humans [49]. Protein Kinase C alpha Uniprot ID: P17252 Gene Name: PRKCA Gene ID:5578
- M1_M1: symbol S_117; in cytosol; initial 0; levels 0-1. M1 appears to play a role in the binding of progeny vRNA with NP in the nucleus to form nucleocapsids. Both M1 and NP bind to ssRNA (vRNA) but at different stoichiometric values: 1NP:20 nucleotides versus 1M1:200 nucleotides; M1:vRNA complexes are more stable. M
- PIP2: symbol S_118; in cytosol; initial 0; levels 0-1
- vRNA_M_M1: symbol S_119; in cytosol; initial 0; levels 0-1. M1 appears to play a role in the binding of progeny vRNA with NP in the nucleus to form nucleocapsids. Both M1
- PB1_cyto: symbol S_120; in cytosol; initial 0; levels 0-1. Newly synthesized hemagglutinin in the cellular cytoplasm.
- mRNA_HA_nuc: symbol S_121; in cytosol; initial 0; levels 0-1. Once within the nucleus, the RNA dependent polymerase begins both transcription and replication trough mRNA and cRNA formation, respectively. For further information see [1]. Viral mRNA is capped and polyadenylated (contains methylated 5’ guanosine residue and polyadenylic acid at 3’ end, respectively).
- vRNA_PB2: symbol S_122; in cytosol; initial 0; levels 0-1. Influenza is a negative sense RNA virus and thus requires an intermediate positive sense complementary RNA strand (cRNA) before replicating its genome [1],
- mRNA_PB1_nuc: symbol S_123; in cytosol; initial 0; levels 0-1. Once within the nucleus, the RNA dependent polymerase begins both transcription and replication trough mRNA and cRNA formation, respectively. For further information see [1]. Viral mRNA is capped and polyadenylated (contains methylated 5’ guanosine residue and polyadenylic acid at 3’ end, respectively).
- ERK: symbol S_124; in cytosol; initial 0; levels 0-1. mitogen-activated protein kinase Mitogen-activated protein kinase 1 UniProt ID: P28482
- par_vRNP_HA_cyto: symbol S_125; in cytosol; initial 0; levels 0-1. After endocytosis, viral ribonucleoprotein (vRNP) for each gene segment is released into the cytoplasm [1]. This vRNP is from the parental (incoming) influenza A virus. The influenza A genome consists of eight distinct RNA gene segments [2]. The three largest gene segments code for a heterotrimeric polymerase complex of basic (PB1 and PB2) and acidic (PA) subunits. Fourth, fifth, and sixth gene segments code for HA, NP, and NA, respectively. The seventh segment codes for the collinear transcript M1 mRNA and M2 from spliced mRNA. The eight segments codes for NS1 an
- pro_vRNP_NP_M1_cyto: symbol S_127; in cytosol; initial 0; levels 0-1. Progeny vRNP are exported into the cytoplasm after being formed in the nucleus [1], [4]. This is mediated by NS2 and an NS2 cellular factor regulated by ERK [2].[3].
- par_vRNP_M_cyto: symbol S_128; in cytosol; initial 0; levels 0-1. After endocytosis, viral ribonucleoprotein (vRNP) for each gene segment is released into the cytoplasm [1]. This vRNP is from the parental (incoming) influenza A virus. The influenza A genome consists of eight distinct RNA gene segments [2]. The three largest gene segments code for a heterotrimeric polymerase complex of basic (PB1 and PB2) and acidic (PA) subunits. Fourth, fifth, and sixth gene segments code for HA, NP, and NA, respectively.
- mRNA_NA_nuc: symbol S_129; in cytosol; initial 0; levels 0-1. Once within the nucleus, the RNA dependent polymerase begins both transcription and replication trough mRNA and cRNA formation, respectively. For further information see [1]. Viral mRNA is capped and polyadenylated (contains methylated 5’ guanosine residue and polyadenylic acid at 3’ end, respectively).
- IVA_EE: symbol S_130; in cytosol; initial 0; levels 0-1.
- vRNA_NA_M1: symbol S_131; in cytosol; initial 0; levels 0-1. M1 appears to play a role in the binding of progeny vRNA with NP in the nucleus to form nucleocapsids. Both M1 and

Logical rules
- vRNA_NP_M1: level 1 if S_106 = 1 and S_26 = 1; otherwise 0
   inputs: vRNA_NP (activates), M1_nuc (activates)
   The vRNA:M1 complex requires both M1 and vRNA localized in the nucleus.
- pro_vRNP_PA_M1_cyto: level 1 if S_10 = 1 and S_4 = 1 and S_78 = 1; otherwise 0
   inputs: pro_vRNP_PA_M1_nuc (activates), NS2_CellularFactor (activates), NS2_cyto (activates)
   progeny vRNP are exported from the nucleus into the cytoplasm mediated by NS2 and its cognate cellular factor.
- mRNA_PA_cyto: level 1 if S_88 = 1; otherwise 0
   inputs: mRNA_PA_nuc (activates)
   mRNA_HA_nuc activates mRNA_HA_cyto.
- NS2_CellularFactor: level 1 if S_124 = 1; otherwise 0
   inputs: ERK (activates)
   ERK activates an NS2 Cellular Factor.
- PB1_PA_cyto: level 1 if S_120 = 1 and S_12 = 1 and not (S_41 = 1); otherwise 0
   inputs: PB1_cyto (activates), PA_cyto (activates), PB1_PA_Interface_Inhibitor (inhibits)
   PA and PB1 is required for PB1:PA complex formation. Blocking their binding interface is a possible drug target.
- pro_vRNP_PB1_M1_cyto: level 1 if S_84 = 1 and S_4 = 1 and S_78 = 1; otherwise 0
   inputs: pro_vRNP_PB1_M1_nuc (activates), NS2_CellularFactor (activates), NS2_cyto (activates)
   progeny vRNP are exported from the nucleus into the cytoplasm mediated by NS2 and its cognate cellular factor.
- cRNP_PB1: level 1 if S_60 = 1 and S_112 = 1 and S_97 = 1 and S_93 = 1; otherwise 0
   inputs: PB2_nuc (activates), PB1_PA_nuc (activates), cRNA_PB1 (activates), NP_nuc (activates)
   cRNP formation requires cRNA, NP, PB1, PA, and PB2 [1].
- pro_vRNP_NA_M1_cyto: level 1 if S_98 = 1 and S_4 = 1 and S_78 = 1; otherwise 0
   inputs: pro_vRNP_NA_M1_nuc (activates), NS2_CellularFactor (activates), NS2_cyto (activates)
   progeny vRNP are exported from the nucleus into the cytoplasm mediated by NS2 and its cognate cellular factor.
- pro_vRNP_PA_M1_nuc: level 1 if S_51 = 1 and S_112 = 1 and S_97 = 1 and S_93 = 1 and not (S_2 = 1); otherwise 0
   inputs: vRNA_PA_M1 (activates), PB2_nuc (activates), PB1_PA_nuc (activates), NP_nuc (activates), pro_vRNP_PA_M1_cyto (inhibits)
   vRNP formation requires all three polymerase subunits and vRNA bound to NP. As more vRNPs enter the cytoplasm, less vRNPs are localized in the nucleus.
- IVA_SialicAcid_CCP: level 1 if S_82 = 1; otherwise 0
   inputs: IVA_SialicAcid (activates)
   Receptor bound influenza A viruse ('IVA_SialicAcid_CCP') lead to endocytosis via clathrin coated pits.
- PA_cyto: level 1 if S_3 = 1; otherwise 0
   inputs: mRNA_PA_cyto (activates)
   mRNA is translated in the cytoplasm by host ribosomes.
- par_vRNP_PB1_cyto: level 1 if S_75 = 1; otherwise 0
   inputs: IVA_LE (activates)
   After entering the late endosome, vRNPs are released into the cytoplasm.
- mRNA_M2_cyto: level 1 if S_86 = 1; otherwise 0
   inputs: mRNA_M2_nuc (activates)
   mRNA_HA_nuc activates mRNA_HA_cyto.
- par_vRNP_NA_cyto: level 1 if S_75 = 1; otherwise 0
   inputs: IVA_LE (activates)
   After entering the late endosome, vRNPs are released into the cytoplasm.
- cRNA_NA: level 1 if S_83 = 1 and (S_112 = 1 and S_97 = 1 or S_112 = 1 and S_97 = 1 and S_93 = 1) or S_53 = 1 and (S_112 = 1 and S_97 = 1 and S_93 = 1 or S_112 = 1 and S_97 = 1); otherwise 0
   inputs: temp_vRNP_NA_nuc (activates), cRNP_NA (activates), PB2_nuc (activates), PB1_PA_nuc (activates), NP_nuc (activates)
   Incoming vRNP are newly formed vRNPs are able to stabilize cRNA synthesis.
- mRNA_M1_nuc: level 1 if S_100 = 1; otherwise 0
   inputs: temp_vRNP_M_nuc (activates)
   vRNA transcribes mRNA.
- temp_vRNP_PA_nuc: level 1 if S_89 = 1 and S_112 = 1 and S_97 = 1 and S_93 = 1 or S_40 = 1; otherwise 0
   inputs: par_vRNP_PA_cyto (activates), vRNA_PA (activates), PB2_nuc (activates), PB1_PA_nuc (activates), NP_nuc (activates)
   Incoming vRNPs or newly synthesized vRNPs are able to act as a template for transcription/translation. Newly synthesized vRNPs require NP, PB1, PA, PB2, and RNA.
- NA_LipidRafts: level 1 if S_109 = 1 and S_61 = 1 and not (S_18 = 1 or S_63 = 1); otherwise 0
   inputs: Neuraminidase_inhibitor (inhibits), HA_LipidRafts (activates), Methyl_Beta_Cyclodextrin (inhibits), NA_cyto (activates)

- pro_vRNP_NS_M1_cyto: level 1 if S_64 = 1 and S_4 = 1 and S_78 = 1; otherwise 0
   inputs: NS2_CellularFactor (activates), pro_vRNP_NS_M1_nuc (activates), NS2_cyto (activates)
   progeny vRNP are exported from the nucleus into the cytoplasm mediated by NS2 and its cognate cellular factor.
- mRNA_PB1_cyto: level 1 if S_123 = 1; otherwise 0
   inputs: mRNA_PB1_nuc (activates)
   mRNA_HA_nuc activates mRNA_HA_cyto.
- vRNA_HA_M1: level 1 if S_36 = 1 and S_26 = 1; otherwise 0
   inputs: vRNA_HA (activates), M1_nuc (activates)
   The vRNA:M1 complex requires both M1 and vRNA localized in the nucleus.
- MEK: level 1 if S_32 = 1 and not (S_126 = 1); otherwise 0
   inputs: Raf (activates), U0126 (inhibits)
   Raf activated MEK which can be inhibited by U0126.
- M1_nuc: level 1 if S_34 = 1; otherwise 0
   inputs: M1_cyto (activates)
   M1 from the cytoplasm enter the nucleus [1].
- Infected: level 1 if S_82 = 1 and S_38 = 1; otherwise 0
   inputs: IVA_SialicAcid (activates), cRNP_HA (activates)
   Initiation of virus binding and establishing the replication cycle is necessary for the cell to become successfully infected.
- pro_vRNP_PB2_M1_nuc: level 1 if S_113 = 1 and S_112 = 1 and S_97 = 1 and S_93 = 1 and not (S_79 = 1); otherwise 0
   inputs: pro_vRNP_PB2_M1_cyto (inhibits), vRNA_PB2_M1 (activates), PB2_nuc (activates), PB1_PA_nuc (activates), NP_nuc (activates)
   vRNP formation requires all three polymerase subunits and vRNA bound to NP. As more vRNPs enter the cytoplasm, less vRNPs are localized in the nucleus.
- cRNP_PA: level 1 if S_39 = 1 and S_112 = 1 and S_97 = 1 and S_93 = 1; otherwise 0
   inputs: cRNA_PA (activates), PB2_nuc (activates), PB1_PA_nuc (activates), NP_nuc (activates)
   cRNP formation requires cRNA, NP, PB1, PA, and PB2 [1].
- NS1_cyto: level 1 if S_99 = 1; otherwise 0
   inputs: mRNA_NS1_cyto (activates)
   mRNA is translated in the cytoplasm by host ribosomes.
- mRNA_PB2_cyto: level 1 if S_45 = 1; otherwise 0
   inputs: mRNA_PB2_nuc (activates)
   mRNA_HA_nuc activates mRNA_HA_cyto.
- Raf: level 1 if S_115 = 1 and S_27 = 1; otherwise 0
   inputs: Infected (activates), PKC (activates)
   Hemagglutinin accumulation on cellular membrane is an important requirement for MAPK activation via PKC.  This is a late phase activation possibly representing a mechanism that coordinated vRNP export when all viral components are ready [1]. For this reason a node representing late phase infection 'Infected' was included as a prerequisite for PKC mediated activation of Raf.
- pro_vRNP_HA_M1_cyto: level 1 if S_111 = 1 and S_4 = 1 and S_78 = 1; otherwise 0
   inputs: NS2_CellularFactor (activates), pro_vRNP_HA_M1_nuc (activates), NS2_cyto (activates)
   progeny vRNP are exported from the nucleus into the cytoplasm mediated by NS2 and its cognate cellular factor.
- M1_cyto: level 1 if S_69 = 1; otherwise 0
   inputs: mRNA_M1_cyto (activates)
   Electron micrograph experiments by Rulgrok et.al. demonstrated that M1 is not membrane inserted but is membrane associated through electrostatic interactions (Ruigrok et al., 2000). Furthermore, detergent treatment experiments by Ali et.al. have indicated M1 interacts with HA and NA (Ali, Avalos, Ponimaskin, & Nayak, 2000). M1 is able to oligomerize and associate with vRNP via NP (Noton et al., 2007; Ye, Liu, Offringa, McInnis, & Levandowski, 1999). All enveloped proteins (HA,NA,M2) are transported to the apical surface of polarized cells (Whittaker, 2001). Taken together, these observ
- mRNA_NA_cyto: level 1 if S_129 = 1; otherwise 0
   inputs: mRNA_NA_nuc (activates)
   mRNA_HA_nuc activates mRNA_HA_cyto.
- vRNA_HA: level 1 if S_81 = 1; otherwise 0
   inputs: cRNA_HA (activates)
   cRNA leads to vRNA replication [1],
- cRNP_HA: level 1 if S_81 = 1 and S_112 = 1 and S_97 = 1 and S_93 = 1; otherwise 0
   inputs: cRNA_HA (activates), PB2_nuc (activates), PB1_PA_nuc (activates), NP_nuc (activates)
   cRNP formation requires cRNA, NP, PB1, PA, and PB2 [1].
- cRNA_PA: level 1 if S_29 = 1 and (S_112 = 1 and S_97 = 1 and S_93 = 1 or S_112 = 1 and S_97 = 1) or S_19 = 1 and (S_112 = 1 and S_97 = 1 and S_93 = 1 or S_112 = 1 and S_97 = 1); otherwise 0
   inputs: temp_vRNP_PA_nuc (activates), cRNP_PA (activates), PB2_nuc (activates), PB1_PA_nuc (activates), NP_nuc (activates)
   Incoming vRNP are newly formed vRNPs are able to stabilize cRNA synthesis.
- par_vRNP_PA_cyto: level 1 if S_75 = 1; otherwise 0
   inputs: IVA_LE (activates)
   After entering the late endosome, vRNPs are released into the cytoplasm.
- HA_cyto: level 1 if S_65 = 1; otherwise 0
   inputs: mRNA_HA_cyto (activates)
   mRNA is translated in the cytoplasm by host ribosomes.
- temp_vRNP_PB1_nuc: level 1 if S_49 = 1 and S_112 = 1 and S_97 = 1 and S_93 = 1 or S_13 = 1; otherwise 0
   inputs: vRNA_PB1 (activates), PB2_nuc (activates), PB1_PA_nuc (activates), NP_nuc (activates), par_vRNP_PB1_cyto (activates)
   Incoming vRNPs or newly synthesized vRNPs are able to act as a template for transcription/translation. Newly synthesized vRNPs require NP, PB1, PA, PB2, and RNA.
- mRNA_PB2_nuc: level 1 if S_102 = 1; otherwise 0
   inputs: temp_vRNP_PB2_nuc (activates)
   vRNA transcribes mRNA.
- vRNA_NS: level 1 if S_91 = 1; otherwise 0
   inputs: cRNA_NS (activates)
   cRNA leads to vRNA replication [1],
- cRNA_PB2: level 1 if S_102 = 1 and (S_112 = 1 and S_97 = 1 or S_112 = 1 and S_97 = 1 and S_93 = 1) or S_50 = 1 and (S_112 = 1 and S_97 = 1 or S_112 = 1 and S_97 = 1 and S_93 = 1); otherwise 0
   inputs: cRNP_PB2 (activates), temp_vRNP_PB2_nuc (activates), PB2_nuc (activates), PB1_PA_nuc (activates), NP_nuc (activates)
   Incoming vRNP are newly formed vRNPs are able to stabilize cRNA synthesis.
- PIP3: level 1 if S_118 = 1; otherwise 0
   inputs: PIP2 (activates)
- vRNA_PB1: level 1 if S_60 = 1; otherwise 0
   inputs: cRNA_PB1 (activates)
   cRNA leads to vRNA replication [1],
- cRNP_PB2: level 1 if S_47 = 1 and S_112 = 1 and S_97 = 1 and S_93 = 1; otherwise 0
   inputs: cRNA_PB2 (activates), PB2_nuc (activates), PB1_PA_nuc (activates), NP_nuc (activates)
   cRNP formation requires cRNA, NP, PB1, PA, and PB2 [1].
- vRNA_PA_M1: level 1 if S_89 = 1 and S_26 = 1; otherwise 0
   inputs: vRNA_PA (activates), M1_nuc (activates)
   The vRNA:M1 complex requires both M1 and vRNA localized in the nucleus.
- pro_vRNP_NP_M1_nuc: level 1 if S_1 = 1 and S_112 = 1 and S_97 = 1 and S_93 = 1 and not (S_127 = 1); otherwise 0
   inputs: pro_vRNP_NP_M1_cyto (inhibits), PB2_nuc (activates), PB1_PA_nuc (activates), NP_nuc (activates), vRNA_NP_M1 (activates)
   vRNP formation requires all three polymerase subunits and vRNA bound to NP. As more vRNPs enter the cytoplasm, less vRNPs are localized in the nucleus.
- cRNP_NA: level 1 if S_16 = 1 and S_112 = 1 and S_97 = 1 and S_93 = 1; otherwise 0
   inputs: PB2_nuc (activates), cRNA_NA (activates), PB1_PA_nuc (activates), NP_nuc (activates)
   cRNP is the ribonucleoprotein encapsulating the complementary viral RNA. The ribonucleoprotein consists of the heterotrimeric polymerase subunit consisting of PB1, PB2, and PA. Stabilization of replication is stabilized by an intermediate cRNP [1]. The negative sense vRNA is copied to positive sense c
- vRNA_NA: level 1 if S_16 = 1; otherwise 0
   inputs: cRNA_NA (activates)
   cRNA leads to vRNA replication [1],
- mRNA_NP_cyto: level 1 if S_77 = 1; otherwise 0
   inputs: mRNA_NP_nuc (activates)
   mRNA_HA_nuc activates mRNA_HA_cyto.
- pro_vRNP_M_M1_nuc: level 1 if S_119 = 1 and S_112 = 1 and S_97 = 1 and S_93 = 1 and not (S_70 = 1); otherwise 0
   inputs: vRNA_M_M1 (activates), PB2_nuc (activates), pro_vRNP_M_M1_cyto (inhibits), PB1_PA_nuc (activates), NP_nuc (activates)
   vRNP formation requires all three polymerase subunits and vRNA bound to NP. As more vRNPs enter the cytoplasm, less vRNPs are localized in the nucleus.